Curated chemical-gene interactions, Comparative Toxicogenomics Database
Organism: Homo sapiens

Interactions in context:
- the compound inhibits the reaction [GSTP1 protein results in increased metabolism of 1-chloro-2,4-dinitrobenzene-glutathione conjugate] (PMID 23769903)

Effects on cell and tissue processes:
- ALB protein inhibits the reaction [the compound results in increased apoptotic process], in Neurons, Cell Line, Tumor (PMID 16153637)
- the compound results in increased apoptotic process, in Neurons, Cell Line, Tumor (PMID 16153637)
- ALB protein inhibits the reaction [the compound results in decreased regulation of mitochondrial membrane potential], in Neurons, Cell Line, Tumor (PMID 16153637)
- the compound results in decreased regulation of mitochondrial membrane potential, in Neurons, Cell Line, Tumor (PMID 16153637)

Compound: Flunarizine (MeSH D005444)
